Automatic matches of the figure's words to Homo sapiens gene names (unchecked): SIRT1, BAX, NRF1

Caption: RSV attenuates ZEA-induced mitochondrial dysfunction and apoptosis by activating the SIRT1/FOXO3a signaling pathway and regulating mitochondrial function
Paper: Protective and Detoxifying Effects of Resveratrol on Zearalenone-Mediated Toxicity: A Review. Qiongxia Lv, et al. Int J Mol Sci. 2024 Oct;25(20). PMC11507252, F6
Pathway figure: Protective and Detoxifying Effects of Resveratrol on Zearalenone-Mediated Toxicity: A Review
